Regulon: Dbac_0377 regulon
Species: Desulfomicrobium baculatum DSM 4028
Database: RegPrecise 3
Regulator family: ArsR
Regulator locus tag: Dbac_0377
Regulog: Dbac_0377 - Desulfovibrionales
Regulator type: Transcription factor
Size: 3 genes in 1 operons
Method: comparative genomics reconstruction; positions are relative to the first gene's start codon

Regulated operons:
- Dbac_0377-Dbac_0376-Dbac_0375. Site: TTATCGTAATTCTACGATAT at -45 (score 7.7). Genes: Dbac_0377: transcriptional regulator, ArsR family; Dbac_0376: CO dehydrogenase/acetyl-CoA synthase gamma subunit (corrinoid Fe-S protein)-like protein; Dbac_0375: 4Fe-4S ferredoxin iron-sulfur binding domain protein.
